Pathway figure: Novel Pathway of Chlorimuron-Ethyl Biodegradation by Chenggangzhangella methanolivorans Strain CHL1 and Its Molecular Mechanisms
Paper: A Novel Pathway of Chlorimuron-Ethyl Biodegradation by Chenggangzhangella methanolivorans Strain CHL1 and Its Molecular Mechanisms. Zhixiong Yu, et al. Int J Mol Sci. 2022 Sep;23(17):9890. PMC9456165, F2

Caption: Metabolic pathways involved in chlorimuron-ethyl degradation by strain CHL1.
